EC 4.1.3.27: anthranilate synthase (BRENDA) (part 4 of 4)
Reaction: chorismate + L-glutamine = anthranilate + pyruvate + L-glutamate

Protein in Ailanthus altissimus: two isoenzymes: AS-a and AS-b [Romero 1996]
Substrates and products in Ailanthus altissimus: chorismate + L-Gln -> anthranilate + pyruvate + L-glutamate [Romero 1996]
Metals and ions in Ailanthus altissimus: Mg2+ (required) [Romero 1996]; Mg2+ (Km: 0.18 mM) [Romero 1996]
Inhibitors (-) in Ailanthus altissimus: L-Trp (isoenzyme AS-b is inhibited 97% by 0.020 mM, isoenzyme AS-a is inhibited 66% by 0.020 mM) [Romero 1996]
KM in Ailanthus altissimus: 0.05 mM for Gln (isoenzyme As-b) [Romero 1996]; 0.073 mM for chorismate (isoenzyme As-b) [Romero 1996]
Localisation in Ailanthus altissimus: protoplast [Romero 1996]
Subunits in Ailanthus altissimus: dimer (1 * 37000 + 1 * 60000, isoenzyme AS-b, SDS-PAGE) [Romero 1996]
Molecular weight in Ailanthus altissimus: 37000 Da (1 * 37000 + 1 * 60000, isoenzyme AS-b, SDS-PAGE) [Romero 1996]; 60000 Da (1 * 37000 + 1 * 60000, isoenzyme AS-b, SDS-PAGE) [Romero 1996]
pH optimum in Ailanthus altissimus: 7.3-8 (isoenzyme AS-b) [Romero 1996]
Temperature optimum in Ailanthus altissimus: 35 °C [Romero 1996]
Purification in Ailanthus altissimus: isoenzyme As-b [Romero 1996]

Protein in Neurospora crassa: studied in [Hulett 1975, Zalkin 1973]; multifunctional enzyme complex of anthranilate synthetase with phosphoribosyl anthranilate isomerase and indole-3-glycerol phosphate synthetase [Keesey 1981, Walker 1983]
Substrates and products in Neurospora crassa: chorismate + L-Gln -> anthranilate + pyruvate + L-glutamate [Hulett 1975, Zalkin 1973, Keesey 1981, Walker 1983]
Subunits in Neurospora crassa: one subunit is a trifunctional peptide which contains the catalytic sites for phosphoribosylanthranilate isomerase and indoleglycerol phosphate synthetase reactions, and associates with the second subunit to form Gln-dependent anthranilate synthetase [Hulett 1975]; tetramer (alpha2,beta2, 2 * 70000 + 2 * 94000, SDS-PAGE) [Hulett 1975]; tetramer [Zalkin 1973]; tetramer (2 * 76000 + 2 * 84000, alpha2,beta2, SDS-PAGE) [Keesey 1981]
Molecular weight in Neurospora crassa: 70000 Da (alpha2,beta2, 2 * 70000 + 2 * 94000, SDS-PAGE) [Hulett 1975]; 94000 Da (alpha2,beta2, 2 * 70000 + 2 * 94000, SDS-PAGE) [Hulett 1975]; 76000 Da (2 * 76000 + 2 * 84000, alpha2,beta2, SDS-PAGE) [Keesey 1981]; 84000 Da (2 * 76000 + 2 * 84000, alpha2,beta2, SDS-PAGE) [Keesey 1981]; the beta-subunit has a MW of 84000 Da determined by SDS-PAGE [Walker 1983]
Storage in Neurospora crassa: -80°C, indefinitely stable [Keesey 1981]

Protein in Cupriavidus necator: H 16 [Friedrich 1976]
Substrates and products in Cupriavidus necator: chorismate + L-Gln -> anthranilate + pyruvate + L-glutamate [Friedrich 1976]
Metals and ions in Cupriavidus necator: Mg2+ (required) [Friedrich 1976]; Mg2+ (maximal activity at 0.03 mM) [Friedrich 1976]
Inhibitors (-) in Cupriavidus necator: L-Trp (noncompetitive with respect to L-Gln, inhibitory effect increases with rising pH) [Friedrich 1976]
KM in Cupriavidus necator: 0.005 mM for chorismate [Friedrich 1976]; 0.56 mM for Gln [Friedrich 1976]
Molecular weight in Cupriavidus necator: 126000 Da (sucrose density gradient centrifugation) [Friedrich 1976]; 158000 Da (gel filtration) [Friedrich 1976]
pH optimum in Cupriavidus necator: 8.7 (Gln-dependent activity) [Friedrich 1976]
Temperature optimum in Cupriavidus necator: 50 °C [Friedrich 1976]
Storage in Cupriavidus necator: 4°C, TEA-sulfuric acid buffer, PH 7.2, stable for at least 2 days [Friedrich 1976]
Purification in Cupriavidus necator: partial [Friedrich 1976]

Protein in Chromobacterium violaceum: studied in [Zalkin 1973]; CV_0568 (Q7P0J9) (probable anthranilate synthase ORF CV0568) [Carminatti 2008]
Natural substrates and products in Chromobacterium violaceum: chorismate + L-glutamine -> anthranilate + pyruvate + L-glutamate [Carminatti 2008]
Substrates and products in Chromobacterium violaceum: chorismate + L-Gln -> anthranilate + pyruvate + L-glutamate [Zalkin 1973]
Subunits in Chromobacterium violaceum: heterodimer (alpha, TrpE, and beta, PabA, subunit) [Carminatti 2008]
Molecular weight in Chromobacterium violaceum: experimental value between 84 and 95 kDa [Carminatti 2008]; 21050 Da (calculated, beta, PabA subunit) [Carminatti 2008]; 47930 Da (calculated, probable anthranilate synthase ORF CV0568) [Carminatti 2008]; 54020 Da (calculated, alpha, TrpE subunit) [Carminatti 2008]
Names used in Chromobacterium violaceum: anthranilate synthase [Carminatti 2008]

Protein in Populus tremula x Populus alba: hybrid, clone INRA 7171-B4 [Man 2011]
Natural substrates and products in Populus tremula x Populus alba: chorismate + L-glutamine -> anthranilate + pyruvate + L-glutamate [Man 2011]
Function in Populus tremula x Populus alba: metabolism (the enzyme catalyzes the initial step in the pathway for both tryptophan-dependent and tryptophan-independent pathways in the biosynthesis of indole-3-acetic acid, the transfer of the alpha-amino group of glutamine to chorismate producing anthranilate) [Man 2011]; physiological function (enhanced cellular glutamine may account for the enhanced growth in glutamine synthase-expressing transgenic poplar plants through the regulation of auxin biosynthesis) [Man 2011]
Expression in Populus tremula x Populus alba: up-regulated (L-glutamine induces the enzyme transcription and translation through the regulation of auxin biosynthesis) [Man 2011]
Source tissue in Populus tremula x Populus alba: leaf [Man 2011]
Variants in Populus tremula x Populus alba: leaves of transgenic poplar with ectopic expression of the pine cytosolic glutamine synthetase, GS1a, EC 6.3.1.2, produce significantly more glutamine and significantly enhanced ASA alpha-subunit (ASA1) transcript and protein, approximately 130% and 120% higher than in the untransformed controls, respectively. L-Glutamate, tryptophan, and 4-aminobutanoate are also significantly enhanced in the GS1a transgenic poplars [Man 2011]
Cloning in Populus tremula x Populus alba: quantitative real-time PCR enzyme expression analysis [Man 2011]
Names used in Populus tremula x Populus alba: ASA [Man 2011]

Protein in Justicia adhatoda: studied in [Singh 2017]
Natural substrates and products in Justicia adhatoda: chorismate + L-glutamine -> anthranilate + pyruvate + L-glutamate [Singh 2017]
Metals and ions in Justicia adhatoda: Ca2+ (highest activity at 50 mM) [Singh 2017]; Cd2+ (highest activity at 50 mM) [Singh 2017]; Co2+ (highest activity at 50 mM) [Singh 2017]
Activators (+) in Justicia adhatoda: salicylic acid [Singh 2017]; sorbitol [Singh 2017]; tryptophan [Singh 2017]
Function in Justicia adhatoda: metabolism (anthranilate synthase functions as rate-limiting factor for the biosynthesis of pyrroloquinazoline alkaloids) [Singh 2017]

Protein in Salmonella enterica: studied in [Ramos 2003]; serovar Typhimurium strain LT2 [Browne 2006]
Substrates and products in Salmonella enterica: NH3 + phosphoribosyl diphosphate -> phosphoribosyl amine (mutant P362L) [Ramos 2003]; chorismate + L-Gln -> anthranilate + pyruvate + L-glutamate [Browne 2006]; chorismate + NH4+ -> anthranilate + pyruvate + H2O [Browne 2006]
Variants in Salmonella enterica: P362L (TrpD subunit, enzyme is able to generate phosphoribosyl amine from ammonia and phosphoribosyl diphosphate) [Ramos 2003]
Names used in Salmonella enterica: anthranilate synthase-phosphoribosyltransferase (tryptophan biosynthetic enzyme complex) [Browne 2006]; TrpDE [Browne 2006]

Protein in Avena sativa: L. cv. Shokan 1, induction with oligo-N-acetylchitooligosaccharide elicitors [Matsukawa 2002]
Natural substrates and products in Avena sativa: rate-limiting enzyme in the biosynthesis of avenanthramides [Matsukawa 2002]
Inhibitors (-) in Avena sativa: 5-fluoro-DL-tryptophan (strong, 50% inhibition at 0.005 mM) [Matsukawa 2002]; 5-methyl-DL-tryptophan (strong, 50% inhibition at 0.004 mM) [Matsukawa 2002]; 6-fluoro-DL-tryptophan (strong, 50% inhibition at 0.009 mM) [Matsukawa 2002]; L-tryptophan (strong, 50% inhibition at 0.005 mM) [Matsukawa 2002]; not inhibitory: D-tryptophan [Matsukawa 2002]

Protein in Acinetobacter calcoaceticus: wild-type and 2 classes of mutants: one is defective in the chorismate-binding subunit E and is incapable of catalyzing the anthranilate synthetase reaction. The second class is defective in the G subunit but produces an active E subunit, this mutation results in a requirement for p-aminobenzoate in addition to anthranilate [Sawula 1973]
Substrates and products in Acinetobacter calcoaceticus: chorismate + L-Gln -> anthranilate + pyruvate + L-glutamate [Sawula 1973]
Subunits in Acinetobacter calcoaceticus: dimer (1 * 14000 + 1 * 70000, gel filtration or sucrose density gradient centrifugation after separation of subunits) [Sawula 1973]
Molecular weight in Acinetobacter calcoaceticus: 14000 Da (1 * 14000 + 1 * 70000, gel filtration or sucrose density gradient centrifugation after separation of subunits) [Sawula 1973]; 70000 Da (1 * 14000 + 1 * 70000, gel filtration or sucrose density gradient centrifugation after separation of subunits) [Sawula 1973]; 86000 Da (gel filtration or sucrose density gradient centrifugation in presence of 30% glycerol) [Sawula 1973]

Protein in Bacillus subtilis: studied in [Zalkin 1973, Patel 1973]
Substrates and products in Bacillus subtilis: chorismate + L-Gln -> anthranilate + pyruvate + L-glutamate [Zalkin 1973]
Subunits in Bacillus subtilis: dimer (1 * 16000 + 1 * 80000) [Zalkin 1973]; the large component from Bacillus subtilis (IB) complements well with the small component from Pseudomonas aeruginosa (IIP) to reconstitute a glutamine-reactive anthranilate synthase. Complementation was also observed with the large component from Pseudomonas aeruginosa (Iv) and the small subunit from Bacillus subtilis (IIB) [Patel 1973]
Molecular weight in Bacillus subtilis: 16000 Da (1 * 16000 + 1 * 80000) [Zalkin 1973]; 80000 Da (1 * 16000 + 1 * 80000) [Zalkin 1973]

Protein in Euglena gracilis: studied in [Hankins 1976]
Substrates and products in Euglena gracilis: chorismate + L-Gln -> anthranilate + pyruvate + L-glutamate [Hankins 1976]
Specific activity in Euglena gracilis: 7.8 µmol/min/mg [Hankins 1976]
Subunits in Euglena gracilis: monomer (1 * 79000, SDS-PAGE) [Hankins 1976]
Molecular weight in Euglena gracilis: 79000 Da (1 * 79000, SDS-PAGE) [Hankins 1976]; 80000 Da (gel filtration) [Hankins 1976]

Protein in Azospirillum brasilense: studied in [Ge 2006]
Substrates and products in Azospirillum brasilense: chorismate + L-Gln -> anthranilate + pyruvate + L-glutamate [Ge 2006]
Inhibitors (-) in Azospirillum brasilense: L-tryptophan (slightly inhibited) [Ge 2006]
Variants in Azospirillum brasilense: the trpE-mutant is created by deletion of the fragment between positions +64 and +926 in the trpE coding region and replacement with the 1.2 kb Km resistance fragment from plasmid pUC4K, the mutant shows a marked inhibition by L-tryptophan compared to the wild type strain [Ge 2006]; the trpE1(G)-mutant is created by deleting a DNA segment containing the N-terminal portion (from the 2nd codon to 374th codon) of the trpE1(G) gene by PCR amplification of chromosomal sequences flanking the trpE1(G) locus in wild type strain Yu62, the mutant shows no inhibition by L-tryptophan compared to the wild type strain [Ge 2006]
Cloning in Azospirillum brasilense: expressed in Escherichia coli strain JM109 [Ge 2006]

Protein in Hordeum vulgare subsp. vulgare: B5AAU2 [Hu 2009]
Function in Hordeum vulgare subsp. vulgare: malfunction (Virus-induced gene silencing of HvCS, HvASa2, and HvCM1 increase formation of Blumeria graminis f. sp. hordei secondary hyphae but not conidiation in Mla6-mediated resistant plants) [Hu 2009]; physiological function (role of HvCS, HvASa2, and HvCM1 in penetration resistance to Blumeria graminis f. sp.hordei. HvCS, HvCM1, and HvASa2 contribute to mlo-mediated broad-spectrum resistance) [Hu 2009]
Cloning in Hordeum vulgare subsp. vulgare: into the BSMVm:gamma vector, the UbiNos_2-3 vector is used to express HvASa2. Into the hairpin vector pIPKTA30, hairpin construct co-bombarded with a Ubi:GUS expression vector into barley epidermal cells [Hu 2009]
Names used in Hordeum vulgare subsp. vulgare: anthranilate synthase [Hu 2009]; HvASa2 [Hu 2009]

Protein in Comamonas testosteroni / Delftia acidovorans: studied in [Zalkin 1973]
Substrates and products in Comamonas testosteroni / Delftia acidovorans: chorismate + L-Gln -> anthranilate + pyruvate + L-glutamate [Zalkin 1973]
Subunits in Comamonas testosteroni / Delftia acidovorans: tetramer (2 * 18000 + 2 * 71000) [Zalkin 1973]
Molecular weight in Comamonas testosteroni / Delftia acidovorans: 18000 Da (2 * 18000 + 2 * 71000) [Zalkin 1973]; 71000 Da (2 * 18000 + 2 * 71000) [Zalkin 1973]

Protein in Streptomyces sp. 3022a: studied in [Francis 1978]
Natural substrates and products in Streptomyces sp. 3022a: synthesis of the enzyme is repressed by His, anthranilate, Trp and p-aminobenzoate [Francis 1978]
Substrates and products in Streptomyces sp. 3022a: chorismate + L-Gln -> anthranilate + pyruvate + L-glutamate [Francis 1978]; chorismate + NH4+ -> ? [Francis 1978]; the 72000 Da subunit converts chorismate to anthranilate using NH4+. The 28000 Da subunit confers the enzyme the ability to use Gln instead of NH4+ as substrate [Francis 1978]

Protein in Sinorhizobium meliloti: studied in [Bae 1990]
Natural substrates and products in Sinorhizobium meliloti: regulation of the gene by attenuation [Bae 1990]
Substrates and products in Sinorhizobium meliloti: chorismate + L-Gln -> anthranilate + pyruvate + L-glutamate [Bae 1990]
Inhibitors (-) in Sinorhizobium meliloti: L-Trp [Bae 1990]

Protein in Buchnera aphidicola: studied in [Huang 2008]
Natural substrates and products in Buchnera aphidicola: chorismate + L-glutamine -> anthranilate + pyruvate + L-glutamate [Huang 2008]
Cloning in Buchnera aphidicola: into the pGEM-T Easy vector for expression in Escherichia coli cells [Huang 2008]
Names used in Buchnera aphidicola: anthranilate synthase [Huang 2008]

Protein in Claviceps sp. SD58: studied in [Schmauder 1976, Mann 1977]
Substrates and products in Claviceps sp. SD58: chorismate + L-Gln -> anthranilate + pyruvate + L-glutamate [Schmauder 1976, Mann 1977]; chorismate + NH4+ -> ? [Schmauder 1976]

Protein in Serratia marcescens HY150: studied in [Zalkin 1985]
Substrates and products in Serratia marcescens HY150: chorismate + L-Gln -> anthranilate + pyruvate + L-glutamate [Zalkin 1985]; chorismate + NH4+ -> ? [Zalkin 1985]

Protein in Zea mays: studied in [Brotherton 1986]
Substrates and products in Zea mays: chorismate + L-Gln -> anthranilate + pyruvate + L-glutamate [Brotherton 1986]
Molecular weight in Zea mays: 150000 Da [Brotherton 1986]

Protein in Nicotiana sylvestris: ASA2 expressed in Astralagus sinicus [Cho 2000]
Inhibitors (-) in Nicotiana sylvestris: L-tryptophan (feedback inhibition, 50% inhibition at 0.004-0.03 mM) [Cho 2000]
Subunits in Nicotiana sylvestris: recombinant alpha-subunit interacts with native beta-subunit to form an active enzyme [Cho 2000]

Protein in Saccharolobus solfataricus MT4: studied in [Tutino 1997]
Substrates and products in Saccharolobus solfataricus MT4: chorismate + L-Gln -> anthranilate + pyruvate + L-glutamate [Tutino 1997]; chorismate + NH4+ -> ? [Tutino 1997]

Protein in Mycobacterium tuberculosis H37Rv: trpE (P9WFX3) [Lin 2009]
Natural substrates and products in Mycobacterium tuberculosis H37Rv: chorismate + ammonia -> anthranilate + pyruvate + H2O [Lin 2009]; chorismate + L-glutamine -> anthranilate + pyruvate + L-glutamate [Lin 2009]

Protein in Aspergillus nidulans / Klebsiella aerogenes / Saccharomyces cerevisiae: studied in [Zalkin 1973]
Substrates and products in Aspergillus nidulans / Klebsiella aerogenes / Saccharomyces cerevisiae: chorismate + L-Gln -> anthranilate + pyruvate + L-glutamate [Zalkin 1973]

Protein in Cupriavidus necator H 16: H 16 [Friedrich 1976]
Substrates and products in Cupriavidus necator H 16: chorismate + L-Gln -> anthranilate + pyruvate + L-glutamate [Friedrich 1976]

Protein in Claviceps purpurea: strain Pepty 695 and strain M5/95F [Schmauder 1976]
Substrates and products in Claviceps purpurea: chorismate + L-Gln -> anthranilate + pyruvate + L-glutamate [Schmauder 1976]

Protein in Euglena gracilis Z: studied in [Hankins 1976]
Substrates and products in Euglena gracilis Z: chorismate + L-Gln -> anthranilate + pyruvate + L-glutamate [Hankins 1976]

Protein in Corynebacterium glutamicum: studied in [Kwak 1999]
Substrates and products in Corynebacterium glutamicum: chorismate + L-Gln -> anthranilate + pyruvate + L-glutamate [Kwak 1999]

Protein in Azospirillum brasilense Yu62: studied in [Ge 2006]
Substrates and products in Azospirillum brasilense Yu62: chorismate + L-Gln -> anthranilate + pyruvate + L-glutamate [Ge 2006]

Protein in Escherichia coli W3110 trpD9923: W3110 trpD9923 [Balderas-Hernandez 2009]
Substrates and products in Escherichia coli W3110 trpD9923: chorismate + L-glutamine -> anthranilate + pyruvate + L-glutamate [Balderas-Hernandez 2009]

Protein in Mycobacterium tuberculosis CDC 1551: trpE (P9WFX2) [Bashiri 2015]
Natural substrates and products in Mycobacterium tuberculosis CDC 1551: chorismate + L-glutamine -> anthranilate + pyruvate + L-glutamate [Bashiri 2015]

Protein in Saccharolobus solfataricus P2: trpE (Q06128), trpG (Q06129) (Q06128: subunit TrpE, Q06129: subunit TrpG) [Knochel 1999]

Protein in Escherichia coli W3110 / ATCC 27325: gene trpED [Zhao 2011]

Protein in Oryza sativa Nipponbare: studied in [Dubouzet 2013]

References:
[Hulett 1975] Hulett, F.M.; DeMoss, J.A. Subunit structure of anthranilate synthetase from Neurospora crassa (1975), J. Biol. Chem., 250, 6648-6652.
[Sawula 1973] Sawula, R.V.; Crawford, I.P. Anthranilate synthetase of Acinetobacter calcoaceticus. Separation and partial characterization of subunits (1973), J. Biol. Chem., 248, 3573-3581.
[Zalkin 1973] Zalkin, H. Anthranilate synthetase (1973), Adv. Enzymol. Relat. Areas Mol. Biol., 38, 1-39.
[Friedrich 1976] Friedrich, C.G.; Friedrich, B.; Schlegel, H.G. Aromatic amino acid biosynthesis in Alcaligenes eutrophus H 16 III. Properites and regulation of anthranilate synthase (1976), Arch. Microbiol., 107, 125-131.
[Schmauder 1976] Schmauder, H.P.; Gr๖ger, D. Zur Charakterisierung der Anthranilat-Synthetase bei Claviceps (1976), Biochem. Physiol. Pflanz., 169, 471-486.
[Hankins 1976] Hankins, C.N.; Mills, S.E. Anthranilate synthase-amidotransferase (combined). A novel from of antrhanilate synthase from Euglena gracilis (1976), J. Biol. Chem., 251, 7774-7778.
[Mann 1977] Mann, D.F.; Floss, H.G. Purification and properties of anthranilate synthetase from the ergot fungus, Claviceps spec., strain SD 58 (1977), Lloydia, 40, 136-145.
[Francis 1978] Francis, M.M.; Vining, L.C.; Westlake, D.W.S. Characterization and regulation of anthranilate synthetase from a chloramphenicol-producing streptomycete (1978), J. Bacteriol., 134, 10-16.
[Keesey 1981] Keesey, J.; Paukert, J.; Demoss, J.A. Subunit structure of anthranilate synthase from Neurospora crassa: preparation and characterization of a protease-free form (1981), Arch. Biochem. Biophys., 207, 103-109.
[Walker 1983] Walker, M.S.; DeMoss, J.A. Purification and characterization of the trifunctional beta-subunit of anthranilate synthase from Neurospora crassa (1983), J. Biol. Chem., 258, 3571-3575.
[Zalkin 1985] Zalkin, H. Anthranilate synthase (1985), Methods Enzymol., 113, 287-292.
[Brotherton 1986] Brotherton, J.E.; Hauptmann, R.M.; Widholm, J.M. Anthranilate synthase forms in plants and cultured cells of Nicotiana tabacum L. (1986), Planta, 168, 214-221.
[Romero 1996] Romero, R.M.; Roberts, M.F. Anthranilate synthase from Ailanthus altissima cells suspension cultures (1996), Phytochemistry, 41, 395-402.
[Kwak 1999] Kwak, J.H.; Hong, K.W.; Lee, S.H.; Hong, J.H.; Lee, S.Y. Identification of amino acid residues involved in feedback inhibition of the anthranilate synthase in Escherichia coli (1999), J. Biochem. Mol. Biol., 32, 20-24.
[Bae 1990] Bae, Y.M.; Crawford, I.P. The Rhizobium meliloti trpE(G) gene is regulated by attenuation, and its product, anthranilate synthase, is regulated by feedback inhibition (1990), J. Bacteriol., 172, 3318-3327.
[Ramos 2003] Ramos, I.; Downs, D.M. Anthranilate synthase can generate sufficient phosphoribosyl amine for thiamine synthesis in Salmonella enterica (2003), J. Bacteriol., 185, 5125-5132.
[Cho 2000] Cho, H.J.; Brotherton, J.E.; Song, H.S.; Widholm, J.M. Increasing tryptophan synthesis in a forage legume Astragalus sinicus by expressing the tobacco feedback-insensitive anthranilate synthase (ASA2) gene (2000), Plant Physiol., 123, 1069-1076.
[Knochel 1999] Knochel, T.; Ivens, A.; Hester, G.; Gonzalez, A.; Bauerle, R.; Wilmanns, M.; Kirschner, K.; Jansonius, J.N. The crystal structure of anthranilate synthase from Sulfolobus solfataricus: functional implications (1999), Proc. Natl. Acad. Sci. USA, 96, 9479-9484.
[Matsukawa 2002] Matsukawa, T.; Ishihara, A.; Iwamura, H. Induction of anthranilate synthase activity by elicitors in oats (2002), Z. Naturforsch. C, 57, 121-128.
[Patel 1973] Patel, N.; Holmes, W.M.; Kane, J.F. Intergeneric complementation of anthranilate synthase subunits (1973), J. Bacteriol., 114, 600-602.
[Tutino 1997] Tutino, M.L.; Tosco, A.; Marino, G.; Sannia, G. Expression of Sulfolobus solfataricus trpE and trpG genes in E. coli (1997), Biochem. Biophys. Res. Commun., 230, 306-310.
[Ge 2006] Ge, S.M.; Xie, B.E.; Chen, S.F. Characterization of two trpE genes encoding anthranilate synthase alpha-subunit in Azospirillum brasilense (2006), Biochem. Biophys. Res. Commun., 341, 494-499.
[Browne 2006] Browne, B.A.; Ramos, A.I.; Downs, D.M. PurF-independent phosphoribosyl amine formation in yjgF mutants of Salmonella enterica utilizes the tryptophan biosynthetic enzyme complex anthranilate synthase-phosphoribosyltransferase (2006), J. Bacteriol., 188, 6786-6792.
[Carminatti 2008] Carminatti, C.A.; Oliveira, I.L.; Recouvreux, D.O.; Antonio, R.V.; Porto, L.M. Anthranilate synthase subunit organization in Chromobacterium violaceum (2008), Genet. Mol. Res., 7, 830-838.
[Huang 2008] Huang, C.Y.; Lee, C.Y.; Wu, H.C.; Kuo, M.H.; Lai, C.Y. Interactions of chaperonin with a weakly active anthranilate synthase from the aphid endosymbiont Buchnera aphidicola (2008), Microb. Ecol., 56, 696-703.
[Lin 2009] Lin, X.; Xu, S.; Yang, Y.; Wu, J.; Wang, H.; Shen, H.; Wang, H. Purification and characterization of anthranilate synthase component I (TrpE) from Mycobacterium tuberculosis H37Rv (2009), Protein Expr. Purif., 64, 8-15.
[Balderas-Hernandez 2009] Balderas-Hernandez, V.E.; Sabido-Ramos, A.; Silva, P.; Cabrera-Valladares, N.; Hernandez-Chavez, G.; Baez-Viveros, J.L.; Martinez, A.; Bolivar, F.; Gosset, G. Metabolic engineering for improving anthranilate synthesis from glucose in Escherichia coli (2009), Microb. Cell Fact., 8, 19.
[Hu 2009] Hu, P.; Meng, Y.; Wise, R.P. Functional contribution of chorismate synthase, anthranilate synthase, and chorismate mutase to penetration resistance in barley-powdery mildew interactions (2009), Mol. Plant Microbe Interact., 22, 311-320.
[Man 2011] Man, H.; Pollmann, S.; Weiler, E.W.; Kirby, E.G. Increased glutamine in leaves of poplar transgenic with pine GS1a caused greater anthranilate synthetase alpha-subunit (ASA1) transcript and protein abundances: an auxin-related mechanism for enhanced growth in GS transgenics? (2011), J. Exp. Bot., 62, 4423-4431.
[Zhao 2011] Zhao, Z.J.; Zou, C.; Zhu, Y.X.; Dai, J.; Chen, S.; Wu, D.; Wu, J.; Chen, J. Development of L-tryptophan production strains by defined genetic modification in Escherichia coli (2011), J. Ind. Microbiol. Biotechnol., 38, 1921-1929.
[Dubouzet 2013] Dubouzet, J.G.; Matsuda, F.; Ishihara, A.; Miyagawa, H.; Wakasa, K. Production of indole alkaloids by metabolic engineering of the tryptophan pathway in rice (2013), Plant Biotechnol. J., 11, 1103-1111.
[Bashiri 2015] Bashiri, G.; Johnston, J.M.; Evans, G.L.; Bulloch, E.M.; Goldstone, D.C.; Jirgis, E.N.; Kleinboelting, S.; Castell, A.; Ramsay, R.J.; Manos-Turvey, A.; Payne, R.J.; Lott, J.S.; Baker, E.N. Structure and inhibition of subunit I of the anthranilate synthase complex of Mycobacterium tuberculosis and expression of the active complex (2015), Acta Crystallogr. Sect. D, 71, 2297-2308 .
[Singh 2017] Singh, B.; Sahu, P.M.; Sharma, R.A. Effect of elicitors on the production of pyrroloquinazoline alkaloids by stimulating anthranilate synthase activity in Adhatoda vasica Nees cell cultures (2017), Planta, 246, 1125-1137 .